Peroxisomal catalase A (CTA1, YDR256C, UniProt P15202)

Organism: Saccharomyces cerevisiae S288C
EC: 1.11.1.6
Location: Peroxisome
General function: Involved in catalase activity
Specific function: Occurs in almost all aerobically respiring organisms and serves to protect cells from the toxic effects of hydrogen peroxide

Reactions:
Hydrogen peroxide => water + oxygen

Pathways:
Tryptophan metabolism (PW002442); Methane metabolism (ec00680); Tryptophan metabolism (ec00380)

Metabolites:
Hydrogen peroxide; water; oxygen

Gene Ontology:
Function: metal ion binding; transition metal ion binding; iron ion binding; heme binding; antioxidant activity; peroxidase activity; catalase activity; binding; ion binding; cation binding
Process: oxidation reduction; response to stimulus; response to stress; response to oxidative stress; metabolic process

References:
PMID 3046940, PMID 9169867, PMID 14562106, PMID 9931255